Relations of Homo sapiens EHMT2 in PhosphoSitePlus, through Pathway Commons

EHMT2 has its phosphorylation controlled by ATM [PMID 21406692, 21712546, 23186163, 25850435, 29192276]; CSNK2A1 [PMID 25159151, 28698370]; DYRK1B [PMID 21712546, 23186163, 23749302, 24719451, 25159151, 25850435 and 3 more].